Ortholog: adenylylsulfate reductase, subunit A
KEGG ortholog K00394
Symbol: aprA
EC: 1.8.99.2

[Reactions catalysed]
  Sulfite + Acceptor + AMP <=> Adenylyl sulfate + Reduced acceptor (R00860)
  2 Ferricytochrome c + Selenite + AMP <=> 2 Ferrocytochrome c + Adenylyl selenate (R04927)
  AMP + Sulfite + FAD <=> Adenylyl sulfate + FADH2 (R08553)

[Pathways]
  Sulfur metabolism (map00920)
  Metabolic pathways (map01100)
  Microbial metabolism in diverse environments (map01120)
  Sulfur cycle (map01320)

[Modules]
  Dissimilatory sulfate reduction, sulfate => H2S (M00596)

[Functional classification]
  Enzymes > 1. Oxidoreductases > 1.8  Acting on a sulfur group of donors > 1.8.99  With unknown physiological acceptors > 1.8.99.2  adenylyl-sulfate reductase

[Cross-references]
  GO: 0009973

[References]
  Lampreia J et al. The active centers of adenylylsulfate reductase from Desulfovibrio gigas. Characterization and spectroscopic studies. Eur J Biochem 188:653-64 (1990) PMID:2158885
  Chiang YL et al. Crystal structure of Adenylylsulfate reductase from Desulfovibrio gigas suggests a potential self-regulation mechanism involving the C terminus of the beta-subunit. J Bacteriol 191:7597-608 (2009) doi:10.1128/JB.00583-09
